SPP382 (SGD:S000004416)
Organism: Saccharomyces cerevisiae S288C
Type: Gene Ontology causal activity model

Annotated activities:
- SPP382 acts in spliceosomal complex disassembly [direct assay: PMID 16357217]
- SPP382 acts in generation of catalytic spliceosome for first transesterification step [mutant phenotype: PMID 16945917]
Other statements:
- SPP382 (contributes to RNA helicase activity) [direct assay: PMID 17875666]
- SPP382 (located in cytoplasm) [high throughput direct assay: PMID 14562095]
- SPP382 (located in mitochondrion) [high throughput direct assay: PMID 16823961]
- SPP382 (located in nucleus) [high throughput direct assay: PMID 14562095]
- SPP382 (part of U2-type post-mRNA release spliceosomal complex) [direct assay: PMID 16357217]